XMP biosynthesis via salvage pathway in Limosilactobacillus reuteri (strain DSM 20016) (Lactobacillus reuteri)

Class: Purine metabolism

Sub-pathway: XMP from xanthine
Step 1 of 1: Xanthine phosphoribosyltransferase, gene xpt (Lreu_1447), UniProt A5VLG9, EC 2.4.2.22
  XMP + diphosphate = xanthine + 5-phospho-alpha-D-ribose 1-diphosphate [RHEA:10800]
  Location: Cytoplasm
  Function: Converts the preformed base xanthine, a product of nucleic acid breakdown, to xanthosine 5'-monophosphate (XMP), so it can be reused for RNA or DNA synthesis.
  Evidence for the pathway: by sequence model
